(3R,8Z,11Z,14Z,17Z)-3-hydroxyicosa-8,11,14,17-tetraenoyl-CoA (cpd31489) in ModelSEED biochemistry

formula C41H62N7O18P3S, charge -4, mass 1065.958; SMILES CC/C=C\C/C=C\C/C=C\C/C=C\CCCC[C@@H](O)CC(=O)SCCNC(=O)CCNC(=O)[C@H](O)C(C)(C)COP(=O)([O-])OP(=O)([O-])OC[C@H]1O[C@@H](n2cnc3c(N)ncnc32)[C@H](O)[C@@H]1OP(=O)([O-])[O-]; InChIKey PCGPHLMAAZKQFQ-DZWSBZNUSA-J

Synonyms: (3R)-hydroxy-(8Z,11Z,14Z,17Z)-eicosatetraenoyl-CoA; (3R,8Z,11Z,14Z,17Z)-3-hydroxyeicosatetraenoyl-CoA(4-); (3R,8Z,11Z,14Z,17Z)-3-hydroxyeicosatetraenoyl-coenzyme A(4-); (3R,8Z,11Z,14Z,17Z)-3-hydroxyicosatetraenoyl-CoA; (3R,8Z,11Z,14Z,17Z)-3-hydroxyicosatetraenoyl-coenzyme A(4-); (R)-3-OH-C20:4(omega-3)-CoA(4-); (R)-3-hydroxy-(8Z,11Z,14Z,17Z)-eicosatetraenoyl-CoA(4-); (R)-3-hydroxy-(8Z,11Z,14Z,17Z)-icosatetraenoyl-CoA(4-)

MetaCyc CPD-17263; ChEBI 76457

Formed in:
- H+ + NADH-P-OR-NOP + (8Z,11Z,14Z,17Z)-3-oxoicosa-8,11,14,17-tetraenoyl-CoA <=> NAD-P-OR-NOP + (3R,8Z,11Z,14Z,17Z)-3-hydroxyicosa-8,11,14,17-tetraenoyl-CoA (rxn46098)
- NADPH + H+ + (8Z,11Z,14Z,17Z)-3-oxoicosa-8,11,14,17-tetraenoyl-CoA <=> NADP + (3R,8Z,11Z,14Z,17Z)-3-hydroxyicosa-8,11,14,17-tetraenoyl-CoA (rxn50988)
Consumed in:
- (3R,8Z,11Z,14Z,17Z)-3-hydroxyicosa-8,11,14,17-tetraenoyl-CoA <=> H2O + (2E,8Z,11Z,14Z,17Z)-icosa-2,8,11,14,17-pentaenoyl-CoA (rxn47260)